EPS8L1 (Homo sapiens): relations recorded in Comparative Toxicogenomics Database
This database curates links between chemicals and genes. Its gene-to-gene pairs are inferred by rule, often only because both genes are linked to the same chemical, so the cited papers may not show a direct effect.

EPS8L1 is affected by 17alpha-ethynylestradiol [PMID 18936297]; 2,2',4,4'-Tetrabromodiphenyl ether [PMID 31675489]; 2,4,6-tribromophenol [PMID 31675489]; 2,4-dibromophenyl 2,4,6-tribromophenyl ether [PMID 31675489]; 3,3',5,5'-tetrabromobisphenol A [PMID 31675489]; 3-Nitrobenzanthrone [PMID 34036453]; CGP 52608 [PMID 28238834]; FR900359 [PMID 37730182]; Lactic Acid [PMID 30851411]; acrolein [PMID 32699268]; alpha-pinene [PMID 32699268]; aristolochic acid A [PMID 33212167]; benzo[a]pyrene [PMID 27901495]; bisphenol A [PMID 31675489]; calcitriol [PMID 21592394]; copper(II) sulfate [PMID 19549813]; decabromodiphenyl ether [PMID 31675489]; fulvestrant [PMID 31601247]; hydrogen peroxide [PMID 18951874]; hydroquinone [PMID 31256213]; lead(0) [PMID 28903495]; malathion [PMID 32069766]; nickel atom [PMID 24768652]; ozone [PMID 32699268]; sodium arsenite [PMID 34032870].
EPS8L1 is affected by sunitinib [PMID 31533062]; testosterone [PMID 21592394]; theophylline [PMID 18951874]; triclosan [PMID 30510588]; volatile organic compound [PMID 32699268].
EPS8L1 is in a complex with RORA.